glycogen biosynthesis

Organism: Homo sapiens
Source: HumanCyc (gene list; steps from MetaCyc)

Identifier: PWY-5067
Pathway class: Glycogen and Starch Biosynthesis
Expected taxonomic range: Fungi; Metazoa
Key reactions: UDP-glucose:glycogenin 4-alpha-D-glucosyltransferase
References: PMID 7672505, 14502990, 21220783, 9730163, 12051921, 9023518, 15238248, 8354390, 12179957

Summary (from the reference record of this pathway):
General Background

Glycogen is a highly branched glucose polymer that serves as a form of energy storage in animals and fungi. It resembles plant-produced starch and is sometimes called "animal starch".

Glycogen is formed of small chains of 8 to 12 glucose molecules linked together by α (1->4) bonds. These small chains, also known as maltodextrins, are in turn linked together by α (1->6) bonds. The α-1,4 linkages make up approximately 95% of the total molecule. The α-1,6 branches accounts for 7-10% of the linkages and are evenly distributed within the glycogen particle.

Since each chain (with the exception of the outer unbranched chains) supports two branches, glycogen particles grow spherically by adding tiers (a tier corresponds to the spherical space separating two consecutive branches from all chains located at similar distance from the center of the particle). Mathematical modelling predicts a maximal value for the particle size above which further growth is impossible as there would not be sufficient space for interaction of the chains with the catalytic sites of glycogen metabolism enzymes. This generates a particle consisting of 12 tiers corresponding to a 42 nm maximal diameter including 55 000 glucose residues. 36% of this total number rests in the outer (unbranched) shell and is thus readily accessible to glycogen catabolism without debranching [PMID 12179957].

Although glycogen and starch are two distinct physical states of the same type of storage polysaccharide, starch is solid semi-crystalline while glycogen particles are entirely hydrosoluble [PMID 21220783].

Glucose is polymerized within the polysaccharides thanks to its activation in the form of a nucleotide-sugar through the action of NDP-glucose pyrophosphorylase. All eukaryotes known synthesize glycogen from UDP-α-D-glucose while all Gram-negative glycogen accumulating bacteria use ADP-α-D-glucose (see glycogen biosynthesis II (from UDP-D-Glucose) and glycogen biosynthesis I (from ADP-D-Glucose)).

About This Pathway

In mammals glycogen is synthesized and stored primarily in liver and muscle cells [PMID 8354390, 9023518]. Glycogen metabolism is a major component of whole-body glucose metabolism, and defective glycogen storage is associated with several diseases, including type 2 diabetes.

The precursor for glycogen synthesis in mammals is UDP-α-D-glucose, which is produced from α-D-glucopyranose 1-phosphate by the enzyme UDP-glucose pyrophosphorylase.

Initiation of glycogen biosynthesis in mammals is mediated by the enzyme glycogenin (EC 2.4.1.186). This unusual enzyme catalyzes two reactions: first, it transfers one glucose unit from UDP-glucose to form an oligosaccharide covalently attached to itself at a tyrosine residue (Tyr194). Next it catalyzes the addition of additional glucose units to the first one by α-1,4-glucosidic linkages, forming a glycogen primer [PMID 15238248, 12051921].

The mammalian glycogen synthase, which is a homotetramer of 85 kDa subunits, attaches to the glucosylated glycogenin complex, and catalyzes the transfer of the glucose moiety of additional UDP-α-D-glucose molecules by α-1,4-glucosidic linkage, extending the glycogen chain further.

During this elongation process, branched α-1,6-glucosidic linkages are formed by the 1,4-α-glucan branching enzyme, which cuts groups of ~6 glucose units from the end of the chains, and reattaches them by α-1,6-linkages, forming branched points.

This process continues, forming a complex termed proglycogen, which is about 400 kDa. At this point, a different glycogen synthase, with a lower affinity for UDP-α-D-glucose, replaces the previous synthase, and along with the branching enzyme, catalyzes the synthesis of a final macroglycogen polymer, which is about 10,000 kDa [PMID 7672505].

Reactions in order:
1. UDP-α-D-glucose + a [glycogenin] => an α-D-glucosyl-[glycogenin] + UDP + H+ (EC 2.4.1.186; GLYCOGENIN-GLUCOSYLTRANSFERASE-RXN)
   enzyme: UDP-α-D-glucose:glycogenin α-D-glucosyltransferase, encoded by GYG2
   enzyme: UDP-α-D-glucose:glycogenin α-D-glucosyltransferase, encoded by GYG1; cofactors: Mn2+; inhibited by UTP, UDP, maltose
2. UDP-α-D-glucose [cytosol] + an α-D-glucosyl-[glycogenin] [cytosol] => (1,4-α-D-glucosyl)n-glucosyl glucogenin + UDP + H+ [out] (EC 2.4.1.186; RXN-7667)
   enzyme: UDP-α-D-glucose:glucosyl-glycogenin α-D-glucosyltransferase, encoded by GYG1; cofactors: Mn2+; inhibited by UDP, maltose, UTP
   enzyme: UDP-α-D-glucose:glucosyl-glycogenin α-D-glucosyltransferase, encoded by GYG2
3. UDP-α-D-glucose + a glucosylated glycogenin => a glucosylated glycogenin + UDP (EC 2.4.1.11; RXN-7668)
   enzyme: UDP-glucose:glycogenin 4-α-D-glucosyltransferase, encoded by GYS1; activated by β-D-glucose 6-phosphate (allosteric); inhibited by UDP (competitive)
4. a glucosylated glycogenin => a glycogen (EC 2.4.1.18; RXN-7669)
   enzyme: 1,4-α-glucan branching enzyme, encoded by GBE1

Genes (5): GYG2, GYG1, GYS1, GBE1, GYS2
